Organism: Streptococcus mitis B6
Source: RegPrecise 3
Regulator type: RNA regulatory element
Size: 2 genes in 1 operons
Method: comparative genomics reconstruction; positions are relative to the first gene's start codon

Regulated operons:
Operon xpt-pbuX
  Element: TAAAATTGAATATCA... at -219 (score 52.1)
  xpt (smi_0528): Xanthine phosphoribosyltransferase (EC 2.4.2.22)
  pbuX (smi_0527): Xanthine/uracil permease

Regulon: Purine regulon
Biological process: Purine metabolism
Effector: Adenine; Guanine
Regulator family: RF00167
Regulog: Purine - Streptococcaceae
